# FZD9
Organism: Homo sapiens
Identifier: O00144
Protein name: Frizzled-9

Regulation collected from pathway and interaction resources:
1. WNT2 (Protein Wnt-2) activates FZD9 [CellCall, CellTalkDB, Cui2007, Fantom5, HPRD, NetPath, Ramilowski2015, STRING, SignaLink3, Wang, connectomeDB2020, iTALK; PMID 12138115, 19038973, 23331499]
2. WNT1 (Proto-oncogene Wnt-1) activates FZD9 [CellCall, CellTalkDB, EMBRACE, Fantom5, HPMR, HPRD, Ramilowski2015, Wang, connectomeDB2020, iTALK; PMID 91476519147651, 9147651]
3. WNT5A (Protein Wnt-5a) activates FZD9 [CellCall, CellChatDB, CellTalkDB, Wang; PMID 27402827]
4. WNT7A (Protein Wnt-7a) activates FZD9 [CellCall, CellTalkDB, EMBRACE, Fantom5, HPRD, NetPath, Ramilowski2015, Wang, connectomeDB2020, iTALK; PMID 15705594]
5. Signalling regulators without a cited paper, each inhibits FZD9: RNF43, ZNRF3 [KEGG-MEDICUS]; SFRP1, SFRP2, SFRP4, SFRP5 [Wang]
6. Signalling regulators without a cited paper, each activates FZD9: ROR1, ROR2, RYK [CellChatDB-cofactors]; WNT10A, WNT10B, WNT16, WNT2B, WNT3, WNT3A, WNT4, WNT6, WNT7B, WNT8A, WNT8B, WNT9A, WNT9B [Wang]; WNT11, WNT5B [CellCall, CellChatDB, Wang]
7. Binding partners, no direction known: MDFI [HPRD, SPIKE; PMID 16189514, 16713569]

Intercellular roles and location: cell surface, extracellular, intracellular, plasma membrane, plasma membrane transmembrane, receptor, transmembrane
NetPath pathways: Wnt
SignaLink pathways: WNT